Curated chemical-gene interactions, Comparative Toxicogenomics Database
Organism: organism not stated

The compound binds to protein:
- GAPDH (PMID 24059224)

Interactions in context:
- the compound inhibits the reaction [manganese chloride promotes the reaction [[IL11B protein co-treated with IFNG protein] results in increased expression of IL6 mRNA]] (PMID 12009774)
- the compound inhibits the reaction [[Hypoxanthine co-treated with XDH protein] results in increased reduction of Nitroblue Tetrazolium] (PMID 9630350)

Effects on cell and tissue processes:
- [the compound results in decreased activity of Superoxides] inhibits the reaction [[[[IL1B protein co-treated with TNF protein co-treated with IFNG protein co-treated with Lipopolysaccharides] results in increased expression of NOS2 protein] which results in increased abundance of Nitric Oxide] which results in increased apoptotic process], in Megakaryocytes, Cell Line (PMID 10828028)

Compound: 1,2-Dihydroxybenzene-3,5-Disulfonic Acid Disodium Salt (MeSH D014013)
